Relations of Homo sapiens CSGALNACT1 in Comparative Toxicogenomics Database, through Pathway Commons
This database curates links between chemicals and genes. Its gene-to-gene pairs are inferred by rule, often only because both genes are linked to the same chemical, so the cited papers may not show a direct effect.

CSGALNACT1 has its expression controlled by EGF [PMID 24758408]; IFNA1 [PMID 20370541]; IFNA13 [PMID 20370541]; NOG [PMID 27188386]; PIK3CA.
CSGALNACT1 is affected by 17beta-estradiol [PMID 24758408]; 17beta-hydroxy-5alpha-androstan-3-one [PMID 29581250]; 2,2',5,5'-tetrachlorobiphenyl [PMID 36804509]; Arsenic Trioxide [PMID 20458559]; MeIQx [PMID 20816883]; N(alpha)-methyl-L-tryptophan [PMID 31054353]; Resveratrol [PMID 23557933]; S-(1,2-dichlorovinyl)-L-cysteine [PMID 35811015]; aflatoxin B1 [PMID 21632981, 27153756, 30157460]; all-trans-retinoic acid [PMID 21934132, 33167477]; benzo[a]pyrene [PMID 20106945, 21569818, 21632981, 21839799, 22228805, 22316170 and 2 more]; benzo[a]pyrene diol epoxide I [PMID 19150397, 20382639]; bis(2-ethylhexyl) phthalate [PMID 31163220]; bisphenol A [PMID 25181051, 27685785, 30816183, 31601247, 32528016, 34947998]; butanal [PMID 26079696]; calcitriol [PMID 21592394]; carbamazepine [PMID 25979313]; cisplatin [PMID 27392435]; cobalt dichloride [PMID 19376846]; copper(II) sulfate [PMID 19549813]; cyclosporin A [PMID 27989131]; cylindrospermopsin [PMID 24921660]; dioxygen [PMID 26516004]; dorsomorphin [PMID 27188386]; enzalutamide [PMID 29581250].
CSGALNACT1 is affected by fulvestrant [PMID 31601247]; hydrogen peroxide [PMID 20044591]; hydroquinone [PMID 31256213]; lead(0) [PMID 28903495]; niclosamide [PMID 27542212]; phenylmercury acetate [PMID 26272509, 27188386]; pyrvinium [PMID 27542212]; quercetin [PMID 21632981]; silicon dioxide [PMID 23806026, 34973136]; sodium arsenite [PMID 29301061]; succimer [PMID 26378955]; testosterone [PMID 21592394]; valproic acid [PMID 23179753, 24383497, 24935251, 26272509, 27188386, 28001369 and 1 more]; zidovudine [PMID 20370541].